Pathway figure: The molecular mechanism by which miR-134 aggravates atherogenesisMiR-134 downregulates ANGPTL4 expression by directly binding to the 3′UTR of ANGPTL4, leading to increased expression and activity of LPL
Paper: MicroRNA-134 Promotes the Development of Atherosclerosis Via the ANGPTL4/LPL Pathway in Apolipoprotein E Knockout Mice. Qiong Ye, et al. J Atheroscler Thromb. 2018 Mar 1;25(3):244-253. PMC5868510, F5
Automatic matches of the figure's words to Homo sapiens gene names (unchecked): MIR134, ANGPTL4, LPL, LRP1

Caption: The molecular mechanism by which miR-134 aggravates atherogenesisMiR-134 downregulates ANGPTL4 expression by directly binding to the 3′UTR of ANGPTL4, leading to increased expression and activity of LPL. LPL then interacts with LRP1 to form a protein complex. The LPL/LRP1 complex promotes lipid accumulation and the inflammatory response, both of which accelerate atherosclerosis development.
